Transcription factor: RBPJ (recombination signal binding protein for immunoglobulin kappa J region)
Species: Homo sapiens
Database: OmniPath curated transcription factor targets

Targets, with the resources that list them (9):
- CDKN1A (cyclin dependent kinase inhibitor 1A): CollecTRI, DoRothEA, SIGNOR, TFactS; PMID 11306509, 11432830, 14670925, 15866158
- CR2 (complement C3d receptor 2): CollecTRI, DoRothEA, ExTRI, KEGG, KEGG-MEDICUS, TFactS, TRRUST; PMID 10644343, 19487031
- FCER2 (Fc epsilon receptor II): CollecTRI, DoRothEA, JASPAR, KEGG, KEGG-MEDICUS, Pavlidis2021, TFactS; PMID 11986231, 17513763
- HES1 (hes family bHLH transcription factor 1): CollecTRI, DoRothEA, DoRothEA-A, ExTRI, GOA, KEGG, KEGG-MEDICUS, Pavlidis2021, SIGNOR, TFactS; PMID 10066785, 10205173, 10520600, 10933396, 11120788, 11866432, 12814948, 17611704 and 4 more
- IL6 (interleukin 6): CollecTRI, CytReg, DoRothEA, ExTRI, TRRUST; PMID 10329846, 10373597, 11886848, 12200447, 8972179, 9199307, 9502421, 9516466
- MYC (MYC proto-oncogene, bHLH transcription factor): CollecTRI, ExTRI, KEGG-MEDICUS, NTNU.Curated, TFactS; PMID 10644343, 16847353, 18490439
- NFKB1 (nuclear factor kappa B subunit 1): CollecTRI, DoRothEA, DoRothEA-A, HTRI, HTRIdb, TFactS, TRRUST; PMID 11591772, 14570916
- PTEN (phosphatase and tensin homolog): ARACNe-GTEx, CollecTRI, DoRothEA, DoRothEA-A, ExTRI, HTRI, HTRIdb, TRRUST; PMID 17245125, 19479935, 24113181
- RUNX3 (RUNX family transcription factor 3): KEGG-MEDICUS
